Caption: (a) The transmembrane network of n-hexadecane. 1: the previous research of the transmembrane network of n-hexadecane. It directly traverse the outer membrane of bacteria while do not be changed into other substances. 2: the novel insight was proposed. The n-hexadecane might be changed into hexadecanoic acid before traverse the outer membrane of bacteria. (b) The evidences of the novel insight that n-hexadecane might be converted to hexadecanoic acid extracellularly before it was taken up across the cell membrane were presented from chemotaxis to uptake of n-hexadecane.
Paper: Metabolic pathway for a new strain Pseudomonas synxantha LSH-7′: from chemotaxis to uptake of n-hexadecane. Long Meng, et al. Sci Rep. 2017;7:39068. PMC5209730, F5
Pathway figure: The transmembrane network of n-hexadecane
